Lipoteichoic acid biosynthesis in Bacillus cereus (strain B4264)

Class: Cell wall biogenesis

Member: D-alanine--D-alanyl carrier protein ligase, gene dltA (BCB4264_A1424), UniProt B7HHC6, EC 6.2.1.54
  holo-[D-alanyl-carrier protein] + D-alanine + ATP = D-alanyl-[D-alanyl-carrier protein] + AMP + diphosphate [RHEA:55132]
  Location: Cytoplasm
  Function: Catalyzes the first step in the D-alanylation of lipoteichoic acid (LTA), the activation of D-alanine and its transfer onto the D-alanyl carrier protein (Dcp) DltC. In an ATP-dependent two-step reaction, forms a high energy D-alanyl-AMP intermediate, followed by transfer of the D-alanyl residue as a thiol ester to the phosphopantheinyl prosthetic group of the Dcp. D-alanylation of LTA plays an important role in modulating the properties of the cell wall in Gram-positive bacteria, influencing the net charge of the cell wall.
  Evidence for the pathway: by sequence model
Member: D-alanyl carrier protein, gene dltC (BCB4264_A1422), UniProt B7HHC4
  Location: Cytoplasm
  Function: Carrier protein involved in the D-alanylation of lipoteichoic acid (LTA). The loading of thioester-linked D-alanine onto DltC is catalyzed by D-alanine--D-alanyl carrier protein ligase DltA. The DltC-carried D-alanyl group is further transferred to cell membrane phosphatidylglycerol (PG) by forming an ester bond, probably catalyzed by DltD. D-alanylation of LTA plays an important role in modulating the properties of the cell wall in Gram-positive bacteria, influencing the net charge of the cell wall.
  Evidence for the pathway: by sequence model
